ETT regulon
Arabidopsis thaliana, ATRM (Arabidopsis Transcriptional Regulatory Map)

Regulator gene: AT2G33860, Transcriptional factor B3 family protein / auxin-responsive factor AUX/IAA-like protein

Activated targets (1):
- AFO (AT2G45190), Plant-specific transcription factor YABBY family protein: PMID 18753245, 16682355

Repressed targets (2):
- SPT (AT4G36930), basic helix-loop-helix (bHLH) DNA-binding superfamily protein: PMID 16682356, 20176890, 16055634, 16740145
- TSL (AT5G20930), Protein kinase superfamily protein: PMID 16682356
